# Galageenan (NF)
KEGG drug D08926

[Efficacy]
  Pharmaceutic aid (suspending, viscosity-increasing)

[Cross-references]
  PubChem: 96025609
